2-[(L-alanin-3-ylcarbamoyl)methyl]-2-hydroxybutanedioate (cpd38326) in ModelSEED biochemistry

formula C9H12N2O8, charge -2; SMILES [NH3+][C@@H](CNC(=O)CC(O)(CC(=O)[O-])C(=O)[O-])C(=O)[O-]; InChIKey RACKNMPLNJKJHK-IGJIYHIXSA-L

ChEBI 142969

Formed in:
- ATP + Citrate + L-2,3-Diaminopropionate <=> PPi + AMP + 2-[(L-alanin-3-ylcarbamoyl)methyl]-2-hydroxybutanedioate (rxn54616)
Consumed in:
- H+ + 2-[(L-alanin-3-ylcarbamoyl)methyl]-2-hydroxybutanedioate => CO2 + 2-[(2-aminoethylcarbamoyl)methyl]-2-hydroxybutanedioate (rxn54615)